Candidate Homo sapiens genes, from OCR of the figure and alias matching: TNF, VCAM1, ICAM1, CCL2

Caption: Main anti-inflammatory properties of HDLs. “↗” means “increase”. Several mediators promote the inflammatory NF-κB pathway in vascular cells, including endoplasmic reticulum (ER) stress, TNF-α, AGEs, ROS, and modified LDLs. This results in an elevated gene expression of adhesion molecules, pro-inflammatory cytokines, and NADPH oxidase (NOX2). (1) Healthy HDLs bind to S1P receptors (S1PR), SR-BI, ABCA1 and ABCG1. (2) HDL-mediated protection of LDLs against oxidation counteracts the activating effect of oxidized LDLs on NF-κB pathway through the binding to the LOX-1 receptor. (3) HDLs dampen ROS production. (4) The activation of endothelial NO synthase by HDLs leads to the inhibiting nitrosylation of NF-κB. (5) Ultimately, HDLs have the capacity to impede the translocation of NF-κB into the nucleus, (6) subsequently suppressing the gene expression of pro-inflammatory cytokines and adhesion molecules. (7) Such transcriptional effects inhibit the recruitment of immune cells into the subendothelial space. The figure was partly created utilizing Servier Medical Art (Creative Commons Attribution 3.0 unported license)
Paper: Antioxidant and Anti-Inflammatory Functions of High-Density Lipoprotein in Type 1 and Type 2 Diabetes. Damien Denimal, et al. Antioxidants (Basel). 2024 Jan;13(1). PMC10812436, F3
Pathway figure: Main anti-inflammatory properties of HDLs
